MNXR149424: 3-deoxyoctulosonase

Reaction: 3-deoxy-D-manno-octulosonate (MNXM734869) + Lipopolysaccharide (MNXM738757) = 3-deoxyoctulosonyllipopolysaccharide (MNXM8109) + H2O (WATER)
Not balanced or not checked.
Compounds:
- 3-deoxy-D-manno-octulosonate (MNXM734869; chebi:16064), C8H13O8, charge -1, SMILES O=C([O-])C(=O)C[C@@H](O)[C@@H](O)[C@H](O)[C@H](O)CO
- Lipopolysaccharide (MNXM738757; keggC:C00338)
- 3-deoxyoctulosonyllipopolysaccharide (MNXM8109; chebi:20011)
- H2O (WATER; mnx:WATER), H2O, charge 0, SMILES [H]O[H]
EC numbers: 3.2.1.144 (3-deoxyoctulosonase)

The same reaction in each source database:
- KEGG R06054: 3-Deoxyoctulosonyl-lipopolysaccharide + H2O <=> 3-Deoxy-D-manno-octulosonate + Lipopolysaccharide
